# DDB_G0277071

Organism: Dictyostelium discoideum
Source: Gene Ontology annotations (dictyBase)

Targets (1):
- erkA (P42525), ERK subfamily protein kinase: target of MAP kinase phosphatase activity, direct assay, during or as part of defense response to bacterium, PMID 19748467

Regulator gene: hypothetical protein
